Organisms with evidence: Solanum lycopersicum, Dickeya dadantii 3937, Citrus sinensis, Thermotoga maritima, Aspergillus niger, Escherichia coli str. K-12 substr. MG1655
Source: MetaCyc

Reactions in order:
1. a methyl-esterified homogalacturonan + H2O => a homogalacturonan + methanol + H+ (EC 3.1.1.11)
   enzyme: pectinesterase [Solanum lycopersicum], encoded by PME1.9 (P14280)
   enzyme: pectin methylesterase [Dickeya dadantii], encoded by pemA (Dda3937_03374)
   enzyme: pectinesterase [Citrus sinensis], encoded by PME4 (Q8GS16)
   enzyme: pectin pectylhydrolase, gene not recorded (protein pectin methylesterase)
2. a homogalacturonan + H2O => a homogalacturonan + D-galactopyranuronate (EC 3.2.1.67)
   enzyme: galacturan 1,4-α-galacturonidase [Thermotoga maritima], encoded by pelB (Q9WYR8)
   enzyme: polygalacturan 1,4-α-galacturonidase [Aspergillus niger], encoded by pgxC (Q27UB0)
   enzyme: galacturan 1,4-α-galacturonidase [Aspergillus niger], encoded by pgxB (Q27UB1)
3. D-galactopyranuronate <=> aldehydo-D-galacturonate (spontaneous)
4. aldehydo-D-galacturonate <=> D-tagaturonate (EC 5.3.1.12)
   enzyme: D-galacturonate isomerase [Escherichia coli], encoded by uxaC (b3092); inhibited by NaCN, L-cysteine, EDTA, p-chloromercuribenzoate, Zn2+, Cu2+, o-phenanthroline, 2-mercaptoethanol; located in cytosol
   enzyme: D-galacturonate isomerase [Thermotoga maritima], encoded by uxaC (TM_0064)
5. D-tagaturonate => D-fructuronate (EC 5.1.2.7)
   enzyme: D-tagaturonate epimerase [Thermotoga maritima], encoded by uxaE (TM_0440)

Genes (8): PME1.9, pemA, PME4, pelB, pgxC, pgxB, uxaC, uxaE

Pathway name: pectin degradation II

Identifier: PWY-7248
Pathway class: Pectin Degradation
Linked pathways: D-fructuronate -> D-fructuronate degradation; 2-oxoglutarate -> TCA cycle I (prokaryotic)
Expected taxonomic range: Bacteria
